dehydro coenzyme F420 reductase
Rhea reaction RHEA:60360

Enzyme classification: EC 1.3.8.17, dehydro coenzyme F420 reductase
Equation: oxidized coenzyme F420-0 + FMN + H(+) = dehydro coenzyme F420-0 + FMNH2
Left side:
- oxidized coenzyme F420-0 [F420-0(3−)]: CHEBI:59907; formula C19H19N3O12P, charge -3; SMILES C[C@H](OP(=O)([O-])OC[C@@H](O)[C@@H](O)[C@@H](O)Cn1c2nc(=O)[n-]c(=O)c-2cc2ccc(O)cc21)C(=O)[O-]
- FMN [FMN(3−)]: CHEBI:58210; formula C17H18N4O9P, charge -3; SMILES Cc1cc2nc3c(=O)[n-]c(=O)nc-3n(C[C@H](O)[C@H](O)[C@H](O)COP(=O)([O-])[O-])c2cc1C
- H(+) [hydron]: CHEBI:15378; formula H, charge 1; SMILES [H+]
Right side:
- dehydro coenzyme F420-0 [dehydro coenzyme F420-0(3−)]: CHEBI:143705; formula C19H17N3O12P, charge -3; SMILES C=C(OP(=O)([O-])OC[C@@H](O)[C@@H](O)[C@@H](O)Cn1c2nc(=O)[n-]c(=O)c-2cc2ccc(O)cc21)C(=O)[O-]
- FMNH2 [FMNH2(2−)]: CHEBI:57618; formula C17H21N4O9P, charge -2; SMILES Cc1cc2c(cc1C)N(C[C@H](O)[C@H](O)[C@H](O)COP(=O)([O-])[O-])c1[nH]c(=O)[nH]c(=O)c1N2
Reaction SMILES (left to right): C[C@H](OP(=O)([O-])OC[C@@H](O)[C@@H](O)[C@@H](O)CN1C2=CC(O)=CC=C2/C=C2C(=O)[N-]C(=O)\N=C/21)C(=O)[O-].CC1=C(C)C=C2C(=C1)/N=C1/C(=O)[N-]C(=O)N=C1N2C[C@H](O)[C@H](O)[C@H](O)COP(=O)([O-])[O-].[H+]>>C=C(OP(=O)([O-])OC[C@@H](O)[C@@H](O)[C@@H](O)CN1C2=CC(O)=CC=C2/C=C2C(=O)[N-]C(=O)\N=C/21)C(=O)[O-].CC1=C(C)C=C2C(=C1)NC1=C(NC(=O)NC1=O)N2C[C@H](O)[C@H](O)[C@H](O)COP(=O)([O-])[O-]
Status: approved, chemically balanced.
Cross-references: MetaCyc RXN-20703

Enzymes curated in Swiss-Prot (14 proteins, 14 organisms):
- Mycobacterium tuberculosis (strain ATCC 25618 / H37Rv): fbiB, Bifunctional F420 biosynthesis protein FbiB (P9WP79; experimental; PMID:30952857)
- Kitasatospora aureofaciens (Streptomyces aureofaciens): fbiB, Bifunctional F420 biosynthesis protein FbiB (Q75UN0; by sequence model)
- Mycobacterium avium (strain 104): fbiB, Bifunctional F420 biosynthesis protein FbiB (A0QKC8; by sequence model)
- Mycobacterium bovis (strain ATCC BAA-935 / AF2122/97): fbiB, Bifunctional F420 biosynthesis protein FbiB (Q7TWV3; by sequence model)
- Mycobacterium bovis (strain BCG / Pasteur 1173P2): fbiB, Bifunctional F420 biosynthesis protein FbiB (A1KNR4; by sequence model)
- Mycobacterium bovis (strain BCG / Tokyo 172 / ATCC 35737 / TMC 1019): fbiB, Bifunctional F420 biosynthesis protein FbiB (C1AH36; by sequence model)
- Mycobacterium leprae (strain TN): fbiB, Bifunctional F420 biosynthesis protein FbiB (Q9CCK2; by sequence model)
- Mycobacterium tuberculosis (strain ATCC 25177 / H37Ra): fbiB, Bifunctional F420 biosynthesis protein FbiB (A5U7T6; by sequence model)
- Mycobacterium tuberculosis (strain CDC 1551 / Oshkosh): fbiB, Bifunctional F420 biosynthesis protein FbiB (P9WP78; by sequence model)
- Mycolicibacterium paratuberculosis (strain ATCC BAA-968 / K-10) (Mycobacterium paratuberculosis): fbiB, Bifunctional F420 biosynthesis protein FbiB (Q73UJ3; by sequence model)
- Mycolicibacterium smegmatis (strain ATCC 700084 / mc(2)155) (Mycobacterium smegmatis): fbiB, Bifunctional F420 biosynthesis protein FbiB (A0QTG1; by sequence model)
- Nocardia farcinica (strain IFM 10152): fbiB, Bifunctional F420 biosynthesis protein FbiB (Q5YQS0; by sequence model)
- Streptomyces avermitilis (strain ATCC 31267 / DSM 46492 / JCM 5070 / NBRC 14893 / NCIMB 12804 / NRRL 8165 / MA-4680): fbiB, Bifunctional F420 biosynthesis protein FbiB (Q82DE3; by sequence model)
- Streptomyces coelicolor (strain ATCC BAA-471 / A3(2) / M145): fbiB, Bifunctional F420 biosynthesis protein FbiB (Q9KZK8; by sequence model)

Literature: PMID:30952857
